Relations of Homo sapiens SLC41A1 in Comparative Toxicogenomics Database, through Pathway Commons

SLC41A1 is affected by 17beta-estradiol [PMID 23019147]; 17beta-hydroxy-5alpha-androstan-3-one [PMID 29581250]; 2-methylcholine [PMID 21179406]; Lactic Acid [PMID 30851411]; aflatoxin B1 [PMID 27153756]; all-trans-retinoic acid [PMID 33167477]; aristolochic acid A [PMID 33212167]; benzo[a]pyrene [PMID 21632981, 27901495]; bisphenol A [PMID 29275510]; calcitriol [PMID 21592394]; cisplatin [PMID 27392435]; doxorubicin [PMID 29803840]; lead(0) [PMID 28903495]; paracetamol [PMID 21420995]; quercetin [PMID 21632981]; sunitinib [PMID 31533062]; testosterone [PMID 21592394]; triclosan [PMID 30510588]; valproic acid [PMID 25979313].